MNXR114716: reaction in the MetaNetX namespace

Reaction: Calicheamicin PsAg (MNXM163768) + Acyl-carrier protein (MNXM740694) = 4-Deoxy-4-thio-alpha-D-digitoxosyl-calicheamicin T0 (MNXM164296) + 5-Iodo-2,3-dimethoxyorsellinate-[acp] (MNXM164342)
Not balanced or not checked.
Compounds:
- Calicheamicin PsAg (MNXM163768; keggC:C21340), C40H47IN2O15S4, charge 0, SMILES COC(=O)NC1=C2/C(=C\CSSSC)[C@](O)(C#C/C=C\C#C[C@@H]2O[C@@H]2O[C@H](C)[C@@H](NO[C@H]3C[C@H](O)[C@H](SC(=O)C4=C(C)C(I)=C(O)C(OC)=C4OC)[C@@H](C)O3)[C@H](O)[C@H]2O)CC1=O
- Acyl-carrier protein (MNXM740694; keggC:C00229), H4S*, charge 0, SMILES [H]S[*]([H])([H])[H]
- 4-Deoxy-4-thio-alpha-D-digitoxosyl-calicheamicin T0 (MNXM164296; chebi:190242), C30H38N2O11S4, charge 0, SMILES COC(=O)NC1=C2/C(=C\CSSSC)[C@](O)(C#C/C=C\C#C[C@@H]2O[C@@H]2O[C@H](C)[C@@H](NO[C@H]3C[C@H](O)[C@H](S)[C@@H](C)O3)[C@H](O)[C@H]2O)CC1=O
- 5-Iodo-2,3-dimethoxyorsellinate-[acp] (MNXM164342; keggC:C21347), C10H10IO4S*, charge 0, SMILES [*]SC(=O)C1=C(C)C(I)=C(O)C(OC)=C1OC

The same reaction in each source database:
- KEGG R11419: 4-Deoxy-4-thio-alpha-D-digitoxosyl-calicheamicin T0 + 5-Iodo-2,3-dimethoxyorsellinate-[acp] <=> Calicheamicin PsAg + Acyl-carrier protein
